DDD (cpd04040) in ModelSEED biochemistry

formula C14H10Cl4, charge 0, mass 318.0; SMILES Clc1ccc(C(c2ccc(Cl)cc2)C(Cl)Cl)cc1; InChIKey AHJKRLASYNVKDZ-UHFFFAOYSA-N

Synonyms: 1,1-Dichloro-2,2-bis(4'-chlorophenyl)ethane; Dichlorodiphenyldichloroethane; TDE

KEGG C06636

Formed in:
- H+ + DDT <=> Cl- + DDD (rxn03773)
Consumed in:
- DDD <=> H+ + Cl- + DDMU (rxn03685, EC 4.5.1.-)